Bag4 (MGI:MGI:1914634)
Organism: Mus musculus
Type: Gene Ontology causal activity model

Annotated activities:
- Bag4 acts causally upstream of or within apoptotic process [automatically integrated combinatorial: PMID 12819136]
- Bag4 acts causally upstream of or within regulation of apoptotic process [automatically integrated combinatorial: PMID 12819136]
- Bag4 has protein binding; input Hspa1b [physical interaction: PMID 11527400]